Polypeptide chain elongation in Staphylococcus aureus (strain N315)

Class: Protein biosynthesis

Member: Elongation factor P, gene efp (SA1359), UniProt P99066
  Location: Cytoplasm
  Function: Involved in peptide bond synthesis. Stimulates efficient translation and peptide-bond synthesis on native or reconstituted 70S ribosomes in vitro. Probably functions indirectly by altering the affinity of the ribosome for aminoacyl-tRNA, thus increasing their reactivity as acceptors for peptidyl transferase.
  Evidence for the pathway: by sequence model
